Regulator: MCU
Type: protein
Organism: Homo sapiens
Identifier: Q8NE86
Protein name: Calcium uniporter protein, mitochondrial

Targets:
- MCU is a component of MCU_MICU1_variant (complex). PMID 32315830
- MCU is a component of MCU_MICU2_variant (complex). PMID 32315830
- MCU is a component of MCU_MICU3_variant (complex). PMID 32315830
- MCU is a component of MCU_MICUB_variant (complex). PMID 32315830